archaeosine synthase alpha-subunit
KEGG ortholog K07557
Symbol: tgtA2, arcS
EC: 2.6.1.97, 2.6.1.-

Functional classification
- KEGG Orthology (KO) > Not Included in Pathway or Brite > Unclassified: metabolism > Enzymes with EC numbers
- Enzymes > 2. Transferases > 2.6  Transferring nitrogenous groups > 2.6.1  Transaminases > 2.6.1.97  archaeosine synthase

Cross-references
- COG: COG1549

References
- Phillips G et al. Discovery and characterization of an amidinotransferase involved in the modification of archaeal tRNA. J Biol Chem 285:12706-13 (2010) PMID:20129918
- Yokogawa T et al. Identification of a radical SAM enzyme involved in the synthesis of archaeosine. Nat Chem Biol 15:1148-1155 (2019) PMID:31740832
